RHEA:64336: nicotinyl-CoA + 2 malonyl-CoA + H(+) = 4-hydroxy-6-(pyridin-3-yl)-2H-pyran-2-one + 2 CO2 + 3 CoA

Participants:
- nicotinyl-CoA [nicotinyl-CoA(4−)]: CHEBI:149703; formula C27H35N8O17P3S, charge -4; SMILES CC(C)(COP(=O)([O-])OP(=O)([O-])OC[C@H]1O[C@@H](n2cnc3c(N)ncnc32)[C@H](O)[C@@H]1OP(=O)([O-])[O-])[C@@H](O)C(=O)NCCC(=O)NCCSC(=O)c1cccnc1
- H(+) [hydron]: CHEBI:15378; formula H, charge 1; SMILES [H+]
- 2 x malonyl-CoA [malonyl-CoA(5−)]: CHEBI:57384; formula C24H33N7O19P3S, charge -5; SMILES CC(C)(COP(=O)([O-])OP(=O)([O-])OC[C@H]1O[C@@H](n2cnc3c(N)ncnc32)[C@H](O)[C@@H]1OP(=O)([O-])[O-])[C@@H](O)C(=O)NCCC(=O)NCCSC(=O)CC(=O)[O-]
- 4-hydroxy-6-(pyridin-3-yl)-2H-pyran-2-one [2-oxo-6-(pyridin-3-yl)-2H-pyran-4-olate]: CHEBI:149707; formula C10H6NO3, charge -1; SMILES O=c1cc([O-])cc(-c2cccnc2)o1
- 2 x CO2 [carbon dioxide]: CHEBI:16526; formula CO2, charge 0; SMILES O=C=O
- 3 x CoA [coenzyme A(4−)]: CHEBI:57287; formula C21H32N7O16P3S, charge -4; SMILES CC(C)(COP(=O)([O-])OP(=O)([O-])OC[C@H]1O[C@@H](n2cnc3c(N)ncnc32)[C@H](O)[C@@H]1OP(=O)([O-])[O-])[C@@H](O)C(=O)NCCC(=O)NCCS
Reaction SMILES (left to right): CC(C)(COP(=O)([O-])OP(=O)([O-])OC[C@H]1O[C@@H](N2C=NC3=C2N=CN=C3N)[C@H](O)[C@@H]1OP(=O)([O-])[O-])[C@@H](O)C(=O)NCCC(=O)NCCSC(=O)C1=CC=CN=C1.CC(C)(COP(=O)([O-])OP(=O)([O-])OC[C@H]1O[C@@H](N2C=NC3=C2N=CN=C3N)[C@H](O)[C@@H]1OP(=O)([O-])[O-])[C@@H](O)C(=O)NCCC(=O)NCCSC(=O)CC(=O)[O-].CC(C)(COP(=O)([O-])OP(=O)([O-])OC[C@H]1O[C@@H](N2C=NC3=C2N=CN=C3N)[C@H](O)[C@@H]1OP(=O)([O-])[O-])[C@@H](O)C(=O)NCCC(=O)NCCSC(=O)CC(=O)[O-].[H+]>>O=C1C=C([O-])C=C(C2=CC=CN=C2)O1.O=C=O.O=C=O.CC(C)(COP(=O)([O-])OP(=O)([O-])OC[C@H]1O[C@@H](N2C=NC3=C2N=CN=C3N)[C@H](O)[C@@H]1OP(=O)([O-])[O-])[C@@H](O)C(=O)NCCC(=O)NCCS.CC(C)(COP(=O)([O-])OP(=O)([O-])OC[C@H]1O[C@@H](N2C=NC3=C2N=CN=C3N)[C@H](O)[C@@H]1OP(=O)([O-])[O-])[C@@H](O)C(=O)NCCC(=O)NCCS.CC(C)(COP(=O)([O-])OP(=O)([O-])OC[C@H]1O[C@@H](N2C=NC3=C2N=CN=C3N)[C@H](O)[C@@H]1OP(=O)([O-])[O-])[C@@H](O)C(=O)NCCC(=O)NCCS
Status: approved, chemically balanced.

Enzymes curated in Swiss-Prot (2 proteins, 2 organisms):
- Aspergillus fumigatus (strain ATCC MYA-4609 / CBS 101355 / FGSC A1100 / Af293) (Neosartorya fumigata): pyr2, Non-reducing polyketide synthase pyr2 (Q4WLD4; physiological direction left-to-right; experimental; PMID:20861902)
- Penicillium canescens: olcA, Non-reducing polyketide synthase olcA (P9WEQ0; physiological direction left-to-right; experimental; PMID:30090271)

Literature: PMID:20861902
